# Brittle cornea syndrome
KEGG disease H01902
Category: Congenital malformation

Brittle cornea syndrome (BCS) is a rare autosomal recessive generalized connective tissue disorder. It is characterized by extreme thinning and fragility of the cornea that may rupture in the absence of significant trauma leading to blindness. Keratoconus or keratoglobus, high myopia, blue sclerae, hyperelasticity of the skin, and hypermobility of the small joints are additional features of BCS. Mutations in transcription factors ZNF469 and PRDM5 cause BCS. Both transcription factors are suggested to act on a common pathway regulating extracellular matrix genes, particularly fibrillar collagens.

[Genes]
* (BCS1) ZNF469 (zinc finger protein 469)
* (BCS2) PRDM5 (PR/SET domain 5)

[Parent group]
* Ehlers-Danlos syndrome

[Classification]
* Human diseases in ICD-11 classification > 20 Developmental anomalies > Multiple developmental anomalies or syndromes > LD28  Syndromes with connective tissue involvement as a major feature

[Comment]
* Formerly, BCS1 was called Ehlers-Danlos syndrome type VIB.
* See also H00802 Ehlers-Danlos syndrome (EDS).

[Cross-references]
* ICD-11: LD28.1Y
* MeSH: C536192
* OMIM: 229200 614170

[References]
* Rohrbach M et al. ZNF469 frequently mutated in the brittle cornea syndrome (BCS) is a single exon gene possibly regulating the expression of several extracellular matrix components. Mol Genet Metab 109:289-95 (2013) doi:10.1016/j.ymgme.2013.04.014
* Porter LF et al. Bruch's membrane abnormalities in PRDM5-related brittle cornea syndrome. Orphanet J Rare Dis 10:145 (2015) doi:10.1186/s13023-015-0360-4
* Abu A et al. Deleterious mutations in the Zinc-Finger 469 gene cause brittle cornea syndrome. Am J Hum Genet 82:1217-22 (2008) PMID:18452888 [BCS1]
* Burkitt Wright EMM et al. Mutations in PRDM5 in brittle cornea syndrome identify a pathway regulating extracellular matrix development and maintenance. Am J Hum Genet 88:767-777 (2011) PMID:21664999 [BCS2]
